Hydrogen sulfide biosynthesis in Marinobacter nauticus (strain ATCC 700491 / DSM 11845 / VT8) (Marinobacter aquaeolei)

Class: Sulfur metabolism

Sub-pathway: sulfite from sulfate
Step 1 of 3: Sulfate adenylyltransferase subunit 2 1, gene cysD1 (Maqu_2624), UniProt A1U3Y0, EC 2.7.7.4
  sulfate + ATP + H(+) = adenosine 5'-phosphosulfate + diphosphate [RHEA:18133]
  Evidence for the pathway: by sequence model
Step 1 of 3: Sulfate adenylyltransferase subunit 2 2, gene cysD2 (Maqu_2734), UniProt A1U490, EC 2.7.7.4
  sulfate + ATP + H(+) = adenosine 5'-phosphosulfate + diphosphate [RHEA:18133]
  Evidence for the pathway: by sequence model
Step 2 of 3: Adenylyl-sulfate kinase, gene cysC (Maqu_2622), UniProt A1U3X8, EC 2.7.1.25
  adenosine 5'-phosphosulfate + ATP = 3'-phosphoadenylyl sulfate + ADP + H(+) [RHEA:24152]
  Function: Catalyzes the synthesis of activated sulfate.
  Evidence for the pathway: by sequence model
